Estrogen receptor alpha inactivation leads to Increase, Reactive oxygen species
Key event relationship 2930, AOP-Wiki
Upstream event: Estrogen receptor alpha inactivation
Downstream event: Increase, Reactive oxygen species

Part of:
- ERa inactivation alters mitochondrial functions and insulin signalling in skeletal muscle and leads to insulin resistance and metabolic syndrome (AOP 497)